MNXR161187: Phospholipid: diacylglycerol acyltransferase (16:1(9Z)/20:4(5Z,8Z,11Z,14Z)/20:4(5Z,8Z,11Z,14Z))

Reaction: 1,2-Diacyl-sn-glycerol(16:1(9Z)/20:4(5Z,8Z,11Z,14Z)) (MNXM1091528) + Phosphatidylcholine(22:6(4Z,7Z,10Z,13Z,16Z,19Z)/20:4(5Z,8Z,11Z,14Z)) (MNXM1093820) = 1-22:6(4Z,7Z,10Z,13Z,16Z,19Z)-2-lysophosphatidylcholine (MNXM1091655) + Triacylglycerol (16:1(9Z)/20:4(5Z,8Z,11Z,14Z)/20:4(5Z,8Z,11Z,14Z)) (MNXM1094201)
Not balanced or not checked.
Compounds:
- 1,2-Diacyl-sn-glycerol(16:1(9Z)/20:4(5Z,8Z,11Z,14Z)) (MNXM1091528; biggM:12dgr1619Z204n6)
- Phosphatidylcholine(22:6(4Z,7Z,10Z,13Z,16Z,19Z)/20:4(5Z,8Z,11Z,14Z)) (MNXM1093820; biggM:pc226n3204n6)
- 1-22:6(4Z,7Z,10Z,13Z,16Z,19Z)-2-lysophosphatidylcholine (MNXM1091655; biggM:1agpc226)
- Triacylglycerol (16:1(9Z)/20:4(5Z,8Z,11Z,14Z)/20:4(5Z,8Z,11Z,14Z)) (MNXM1094201; biggM:tag1619Z204n6204n6)

The same reaction in each source database:
- BiGG PLDAGAT_HDE_ARA_ARA_PC_8_c (Phospholipid: diacylglycerol acyltransferase (16:1(9Z)/20:4(5Z,8Z,11Z,14Z)/20:4(5Z,8Z,11Z,14Z))): 1-22:6(4Z,7Z,10Z,13Z,16Z,19Z)-2-lysophosphatidylcholine + Triacylglycerol (16:1(9Z)/20:4(5Z,8Z,11Z,14Z)/20:4(5Z,8Z,11Z,14Z)) = Phosphatidylcholine(22:6(4Z,7Z,10Z,13Z,16Z,19Z)/20:4(5Z,8Z,11Z,14Z)) + 1,2-Diacyl-sn-glycerol(16:1(9Z)/20:4(5Z,8Z,11Z,14Z))
